Cysteine and methionine metabolism (pae00270)

Organism: Pseudomonas aeruginosa PAO1
Source: PAMDB

Proteins
5-methyltetrahydropteroyltriglutamate--homocysteine methyltransferase (metE, PA1927); Aromatic-amino-acid aminotransferase (tyrB, PA3139); Aspartate-semialdehyde dehydrogenase (asd, PA3117); Cysteine synthase A (cysK, PA2709); Cysteine synthase B (cysM, PA0932); L-serine dehydratase 1 (sdaA, PA2443); L-serine dehydratase 2 (sdaB, PA5379); Lysine-sensitive aspartokinase 3 (lysC, PA0904); Methionine synthase (metH, PA1843); S-adenosylmethionine decarboxylase proenzyme (speD, PA0654); S-adenosylmethionine synthase (metK, PA0546); Serine acetyltransferase (cysE, PA3816); Spermidine synthase (speE, PA1687)

Metabolites
2-Aminoacrylic acid; 2-Ketobutyric acid; 2-Oxo-4-methylthiobutanoic acid; 3-Sulfopyruvic acid; 5'-Methylthioadenosine; 5-Methyltetrahydrofolic acid; 5-Methyltetrahydropteroyltri-L-glutamic acid; ADP; Acetic acid; Acetyl-CoA; Adenine; Adenosine triphosphate; Ammonia; Carbon dioxide; Coenzyme A; Cyanide; Cysteic acid; Cysteine-S-sulfate; D-Cysteine; Ethylenediamine; Glutathione; Hydrogen ion; Hydrogen sulfide; L-Alanine; L-Aspartate-semialdehyde; L-Aspartic acid; L-Aspartyl-4-phosphate; L-Cystathionine; L-Cysteine; L-Glutamate; L-Homocysteine; L-Homoserine; L-Malic acid; L-Methionine; L-Serine; NAD; NADH; NADP; NADPH; O-Acetylserine; Oxalacetic acid; Phosphate; Phosphoserine; Pyrophosphate; Pyruvic acid; S-Adenosylhomocysteine; S-Adenosylmethioninamine; S-Adenosylmethionine; Spermidine; Succinic acid; Succinyl-CoA; Sulfate; Sulfite; Tetrahydrofolic acid; Tetrahydropteroyltri-L-glutamic acid; Thiocyanate; Thiosulfate; Water; alpha-Ketoglutarate

Reactions of these enzymes among the pathway's metabolites
1. L-Aspartic acid + Adenosine triphosphate => Adenosine diphosphate + L-Aspartyl-4-phosphate + ADP; enzyme: Lysine-sensitive aspartokinase 3 (lysC)